Lipoprotein biosynthesis (diacylglyceryl transfer) in Blochmanniella floridana

Class: Protein modification

Member: Phosphatidylglycerol--prolipoprotein diacylglyceryl transferase, gene lgt (Bfl265), UniProt Q7VRF2, EC 2.5.1.145
  L-cysteinyl-[prolipoprotein] + a 1,2-diacyl-sn-glycero-3-phospho-(1'-sn-glycerol) = an S-1,2-diacyl-sn-glyceryl-L-cysteinyl-[prolipoprotein] + sn-glycerol 1-phosphate + H(+) [RHEA:56712]
  Location: Cell inner membrane; Multi-pass membrane protein
  Function: Catalyzes the transfer of the diacylglyceryl group from phosphatidylglycerol to the sulfhydryl group of the N-terminal cysteine of a prolipoprotein, the first step in the formation of mature lipoproteins.
  Evidence for the pathway: by sequence model
